let-7 (WB:WBGene00002285)
GO-CAM causal activity model. Organism: Caenorhabditis elegans.

Annotated activities:
- let-7 has mRNA 3'-UTR binding [PMID 14729570]
- let-7 has mRNA 3'-UTR binding; input lin-41 [PMID 14729570]
- let-7 acts in negative regulation of translational initiation [PMID 19131968]
- let-7 acts in negative regulation of Ras protein signal transduction [PMID 15766527]
- let-7 acts in miRNA-mediated post-transcriptional gene silencing [PMID 14729570]
- let-7 acts in nuclear-transcribed mRNA catabolic process [PMID 19131968]
- let-7 acts in molting cycle, collagen and cuticulin-based cuticle [PMID 17065234]
- let-7 acts in regulation of development, heterochronic [PMID 17199042]
Other statements:
- let-7 (part of RISC complex) [PMID 15024405]